EIF3L (eukaryotic translation initiation factor 3, subunit L)
Signalling relations curated in SPIKE. Organism: Homo sapiens.

- Interacts with: EIF3A (Y2H) [PMID 17145710, 17353931]; DNM2 (IP) [PMID 16169070]; EIF1B (Y2H) [PMID 17145710, 17353931]; XRN2 (IP) [PMID 16189514]; HLA-B (IP) [PMID 17353931]; HLA-C (Y2H) [PMID 17145710]; ZNRD2 (Y2H) [PMID 17145710]; TMBIM4 (Y2H) [PMID 17145710, 17353931]; EIF3E (IP) [PMID 16189514]; EIF3K (IP) [PMID 16189514]; SMAD2 (Y2H) [PMID 15231748]; CSH1 (Y2H) [PMID 17145710]; EIF4A2 (IP) [PMID 17353931]